AT5G19200, 3-ketodihydrosphinganine reductase-like protein (Arabidopsis thaliana)

Lipid-related gene in the LIPID MAPS Proteome Database (LMP009714). Gene ID 832040. UniProt F4JZN6.

Synonyms: T24G5.100; T24G5_100
Alternate names: 3-ketodihydrosphinganine reductase-like protein
EC Number: 1.1.1.102
Catalytic Activity: Sphinganine + NADP(+) = 3-dehydrosphinganine + NADPH. {ECO:0000269 PubMed:21421810}.
Disruption Phenotype: No visible phenotype under normal growth conditions, but the double mutants tsc10a and tsc10b are not viable. {ECO:0000269 PubMed:21421810}.
Function: Catalyzes the reduction of 3-ketodihydrosphingosine (KDS) to dihydrosphingosine (DHS). Required for sphingolipid biosynthesis. In plants, sphingolipids seems to play a critical role in mineral ion homeostasis, most likely through their involvement in the ion transport functionalities of membrane systems in the root. Is stereospecific for D-erythro-DHS production and does not produce L-threo-DHS. {ECO:0000269 PubMed:21421810}.
Pathway: Lipid metabolism; sphingolipid metabolism.
Similarity: Belongs to the short-chain dehydrogenases/reductases (SDR) family. {ECO:0000305}.
Subcellular Location: Endoplasmic reticulum membrane {ECO:0000305 PubMed:21421810}; Multi-pass membrane protein {ECO:0000305 PubMed:21421810}.
Tissue Specificity: Expressed in roots, leaves, stems and flowers. {ECO:0000269 PubMed:21421810}.
KEGG pathways: Metabolic pathways; Sphingolipid metabolism
Reactome pathways: Sphingolipid de novo biosynthesis; Sphingolipid metabolism
GO function: 3-dehydrosphinganine reductase activity (IDA)
GO process: sphingolipid biosynthetic process (IMP)
GO component: endoplasmic reticulum membrane (IDA); integral component of membrane (IEA)
Domains: Glucose/ribitol dehydrogenase; NAD(P)-binding domain; Short-chain dehydrogenase/reductase SDR; Short-chain dehydrogenase/reductase, conserved site